Organism: Homo sapiens (part 2 of 2)

Steps in order, 5 in all:

Reaction 4: Definitive endoderm cell produces ventral foregut endoderm cell
The formation of foregut endoderm cells from definitive endoderm is a crucial step in early embryonic development that leads to the formation of several vital organs, including the lungs, liver, pancreas, and part of the digestive tract (reviewed in Lewis and Tam 2006). This process is guided by localized signaling from adjacent mesodermal tissues, including the notochord and cardiogenic mesoderm, which influence the differentiation of specific regions of the foregut into distinct organs (reviewed in Lewis and Tam 2006).
The definitive endoderm is formed during gastrulation, a process early in embryonic development where the three primary germ layers (ectoderm, mesoderm, and endoderm) are established (reviewed in Lewis and Tam 2006). As the definitive endoderm develops early after fertilization, before the pregnancy is usually known, but after the ethically approved window of in vitro growth of human embryos, our knowledge of growth factors that affect human definitive endoderm and markers of definitive endoderm is derived from in vitro experimentation with human embryonic stem cells (hESCs) or induced pluripotent cells (iPCs) in comparison with in vivo and in vitro studies of mouse embryonic development (reviewed in Ghimire et al. 2021 ). More recently, studies on hESC/iPC-derived pancreatic organoids grown in vitro or orthotopically transplanted in mouse are providing new insights into pancreas development and disease (Hohwieler et al. 2017).
The definitive endoderm arises from the epiblast and is a precursor to the entire gut tube and associated organs (reviewed in Lewis and Tam 2006). Once the definitive endoderm is formed, it undergoes patterning along the anterior-posterior, ventral-dorsal, and medial-lateral axes of the embryo (reviewed in Lewis and Tam 2006, Kraus and Grapin-Botton 2012). This patterning is influenced by gradients of signaling molecules, including NODAL, WNT, FGF, BMP, and retinoic acid, which establish regional identities within the endoderm (reviewed in Lewis and Tam 2006).
The anterior region of the definitive endoderm, where the foregut forms, is characterized by low levels of WNT and BMP signaling, and inhibition of these pathways is essential for foregut specification (reviewed in Zorn and Wells 2010). NODAL, a member of the TGF-β superfamily, is crucial for endoderm formation and foregut patterning (reviewed in Lewis and Tam 2006). In in vitro protocols, Activin A is usually used as a substitute for NODAL as it is more easily obtained in the active form (D’Amour et al. 2005). Higher levels of NODAL signaling specify more anterior fates and the foregut is more sensitive to the reduction of NODAL than the midgut and hindgut (reviewed in Lewis and Tam 2006). Fibroblast growth factors (FGFs) are involved in anterior-posterior regionalization of the definitive endoderm and enable foregut specification (reviewed in McCracken and Wells 2012).
Not many specific definitive endoderm markers are available, as many are also detectable in other embryonic layers and some are not ubiquitously present in definitive endoderm cells, due to rapid regionalization of the definitive endoderm (reviewed in Lewis and Tam 2006).
Definitive endoderm cells are characterized by expression of the following markers:
Table of markers of definitive endoderm cells. Marker (protein/RNA)Literature ReferenceCellMarker database – RNA/Protein (Hu et al. 2022)PanglaoDB – RNA (Franzén et al. 2019)CER1 (protein, RNA)D’Amour et al. 2005 (RNA: hESC-derived definitive endoderm);
Teo et al. 2012 (RNA: hESC-derived definitive endoderm);
Iwashita et al. 2013 (protein: human iPSC-derived definitive endoderm);
Norrman et al. 2013 (RNA: hESC-derived definitive endoderm);
Genga et al. 2019 (RNA: hESC-derived definitive endoderm);Yes (RNA)NACXCR4 (protein, RNA) D’Amour et al. 2005 (protein, RNA: hESC-derived definitive endoderm);
Jiang et al. 2007 (protein: hESC-derived definitive endoderm);
Teo et al. 2012 (protein, RNA: hESC-derived definitive endoderm);
Norrman et al. 2013 (RNA: hESC-derived definitive endoderm);
Gage et al. 2013 (protein: hESC-derived definitive endoderm);
Gage et al. 2015 (protein: hESC-derived definitive endoderm);
Czysz et al. 2015 (RNA: hESC-derived definitive endoderm);
Al Madhoun et al. 2016 (protein, RNA: definitive endoderm derived from Wharton’s jelly mesenchymal stem cells (WJ-MSCs) of the umbilical cord);
Genga et al. 2019 (RNA: hESC-derived definitive endoderm);
Liang et al. 2020 (protein: definitive endoderm derived from human parthenogenetic embryonic stem cells (hPESCs); Yes (protein) NAFOXA2 (protein, RNA) D’Amour et al. 2005 (protein, RNA: hESC-derived definitive endoderm);
Jiang et al. 2007 (protein: hESC-derived definitive endoderm);
Seguin et al. 2008 (RNA: hESC-derived definitive endoderm);
Takayama et al. 2011 (RNA: hESC-derived definitive endoderm);
Teo et al. 2012 (protein, RNA: hESC-derived definitive endoderm);
Iwashita et al. 2013 (protein: human iPSC-derived definitive endoderm);
Norrman et al. 2013 (RNA: hESC-derived definitive endoderm);
Gage et al. 2013 (RNA: hESC-derived definitive endoderm);
Czysz et al. 2015 (RNA: hESC-derived definitive endoderm);
Al Madhoun et al. 2016 (protein, RNA: definitive endoderm derived from WJ-MSCs of the umbilical cord;
Genga et al. 2019 (protein, RNA: hESC-derived definitive endoderm);
Jiang et al. 2021 (protein, RNA: human iPSC-derived definitive endoderm); NoNAFOXA3 (RNA) Teo et al. 2012 (RNA: hESC-derived definitive endoderm);
Al Madhoun et al. 2016 (RNA: definitive endoderm derived from WJ-MSCs of the umbilical cord); NoNAGATA4 (protein, RNA)Jiang et al. 2007 (protein: hESC-derived definitive endoderm);
Seguin et al. 2008 (protein, RNA:hESC-derived definitive endoderm);
Teo et al. 2012 (RNA: hESC-derived definitive endoderm);
Czysz et al. 2015 (RNA: hESC-derived definitive endoderm);
Genga et al. 2019 (RNA: hESC-derived definitive endoderm);
Jiang et al. 2021 (RNA: human iPSC-derived definitive endoderm);NoNAGATA6 (RNA)Seguin et al. 2008 (RNA: hESC-derived definitive endoderm);
Takayama et al. 2011 (RNA: hESC-derived definitive endoderm);
Al Madhoun et al. 2016 (RNA: definitive endoderm derived from WJ-MSCs of the umbilical cord);
Fisher et al. 2017 (protein, RNA: hESC-derived definitive endoderm);
Chia et al. 2019 (protein, RNA: human iPSC-derived definitive endoderm);
Genga et al. 2019 (RNA: hESC-derived definitive endoderm);
Jiang et al. 2021 (RNA: human iPSC-derived definitive endoderm);
Heslop et al. 2022 (protein: human iPSC-derived definitive endoderm);NoNAGSC (RNA)D’Amour et al. 2005 (RNA: hESC-derived definitive endoderm);
Takayama et al. 2011 (RNA: hESC-derived definitive endoderm);
Gage et al. 2013 (RNA: hESC-derived definitive endoderm);
Czysz et al. 2015 (RNA: hESC-derived definitive endoderm);
Al Madhoun et al. 2016 (RNA: definitive endoderm derived from WJ-MSCs of the umbilical cord);
Genga et al. 2019 (RNA: hESC-derived definitive endoderm);
Liang et al. 2020 (RNA: hPESC-derived definitive endoderm);
Jiang et al. 2021 (RNA: human iPSC-derived definitive endoderm);NoNAHHEX (RNA)Takayama et al. 2011 (RNA: hESC-derived definitive endoderm);
Norrman et al. 2013 (RNA: hESC-derived definitive endoderm);
Czysz et al. 2015 (RNA: hESC-derived definitive endoderm);
Genga et al. 2019 (RNA: hESC-derived definitive endoderm);NoNAHNF4A (RNA)Jiang et al. 2007 (RNA: hESC-derived definitive endoderm);
Seguin et al. 2008 (RNA: hESC-derived definitive endoderm);
Jiang et al. 2021 (RNA: human iPSC-derived definitive endoderm);NoNALEFTY1 (RNA)Genga et al. 2019 (RNA: hESC-derived definitive endoderm);
Weng et al. 2020 (RNA: hESC-derived definitive endoderm);NoNAMIXL1 (RNA)D’Amour et al. 2005 (RNA: hESC-derived definitive endoderm);
Teo et al. 2012 (RNA: hESC-derived definitive endoderm);
Genga et al. 2019 (RNA: hESC-derived definitive endoderm);NoNAOTX2 (RNA)Norrman et al. 2013 (RNA: hESC-derived definitive endoderm);
Genga et al. 2019 (RNA: hESC-derived definitive endoderm);
Jiang et al. 2021 (RNA: human iPSC-derived definitive endoderm);NoNASOX17 (protein, RNA)D’Amour et al. 2005(protein, RNA: hESC-derived definitive endoderm);
Jiang et al. 2007 (protein: hESC-derived definitive endoderm);
Seguin et al. 2008 (protein, RNA: hESC-derived definitive endoderm);
Takayama et al. 2011 (protein, RNA: hESC-derived definitive endoderm);
Teo et al. 2012 (protein, RNA: hESC-derived definitive endoderm);
Iwashita et al. 2013 (protein: human iPSC-derived definitive endoderm);
Gage et al. 2013 (protein: hESC-derived definitive endoderm);
Norrman et al. 2013 (RNA: hESC-derived definitive endoderm);
Czysz et al. 2015 (protein, RNA: hESC-derived definitive endoderm);
Al Madhoun et al. 2016 (protein, RNA: definitive endoderm derived from WJ-MSCs of the umbilical cord);
Genga et al. 2019 (RNA: hESC-derived definitive endoderm);
Liang et al. 2020 (RNA: hPESC-derived definitive endoderm);
Jiang et al. 2021 (protein, RNA: human iPSC-derived definitive endoderm);NoNA
CER1 (Cerberus, also known as CERL) is a secreted protein that was reported as one of the earliest definitive endoderm markers during mouse embryonic development (Iwashita et al. 2013, reviewed in Lewis and Tam 2006), also produced by human definitive endoderm (Iwashita et al. 2013). CER1 acts a regulator of NODAL signaling and plays an important role in endoderm formation (reviewed in Schier and Shen 2000). Expression of mRNA of LEFTY1, an antagonist of NODAL (reviewed in Schier and Shen 2000), has been reported as a marker of definitive endoderm (Genga et al. 2019; Weng et al. 2020). Related LEFTY2 mRNA has been reported as a marker of definitive endoderm in a single study (Genga et al. 2019) and has therefore not been annotated.
CXCR4 is a chemokine receptor that plays a role in cell migration and the organization of the developing endoderm (reviewed in Katsumoto and Kume 2013). CXCR4 protein is often used as a marker for definitive endoderm, particularly in in vitro differentiation protocols (d’Amour et al. 2005).
FOXA2 (also known as HNF3B) is a transcription factor critical for the formation of the definitive endoderm (reviewed in Lewis and Tam 2006) and for the differentiation of several endodermal derivatives, including the liver, pancreas, and lungs (reviewed in Friedman and Kaestner 2006). FOXA2 knockdown in definitive endoderm impairs formation of foregut endoderm (Genga et al. 2019). FOXA2 is considered as pan-endodermal marker, since it is expressed in both definitive endoderm and extraembryonic endoderm (Seguin et al. 2008).
GATA4 and GATA6 are transcription factors expressed in definitive endoderm that contribute to the regulation of genes involved in endodermal differentiation (reviewed in Lentjes et al. 2016). GATA4 and GATA6 are considered as pan-endodermal markers, since they are expressed in both definitive endoderm and extraembryonic endoderm (Seguin et al. 2008). In mice, Gata6 is required for the maintenance of acinar cell differentiation and its ablation leads to acinar-to-ductal metaplasia (ADM) and accelerates tumor development in the presence of an activating Kras G12V mutation (Martinelli et al. 2016). In mice, nicotine was shown to decrease the activity of the Gata6 gene promoter, leading to loss of Gata6 expression, dedifferentiation of acinar cells, and development of Kras-induced pancreatic cancer (Hermann et al. 2014). A fraction of human pancreatic ductal adenocarcinomas (PDACs) shows overexpression of GATA6 (Badea et al. 2008), and amplification of the GATA6 gene (Martinelli et al. 2017), which is associated with better prognosis (Martinelli et al. 2017). Although ectopic GATA6 overexpression in human PDAC cell lines increases proliferation, it inhibits epithelial-to-mesenchymal transition (EMT) and invasiveness (Martinelli et al. 2017). On the other hand, a significant fraction of PDACs show loss of GATA6 by immunohistochemistry (Martinelli et al. 2017). GATA6 has therefore been proposed as a tumor suppressor in PDAC (Martinelli et al. 2017).
MIXL1, a target of NODAL signaling, is a transcription factor involved in meso-endodermal patterning and endoderm formation (reviewed in Lewis and Tam 2006). During mouse embryonic development, Mixl1 mRNA is expressed during differentiation of mesendoderm into definitive endoderm and is required for formation of definitive endoderm (Izumi et al. 2007). In humans, MIXL1, together with EOMES, has been reported as a marker of mesendoderm, which may serve as precursors to both definitive endoderm and mesoderm (Teo et al. 2014, Li et al. 2020), but MIXL1 mRNA has also been reported as a marker of definitive endoderm (D’Amour et al. 2005, Teo et al. 2012, Genga et al. 2019).
SOX17 is a key transcription factor involved in the formation and maintenance of definitive endoderm and is one of the earliest markers of the definitive endoderm during mouse embryonic development (reviewed in Lewis and Tam 2006). SOX17 is essential for the proper development of endodermal organs (reviewed in Tan et al. 2020). A long noncoding RNA (lncRNA) T-REX17, transcribed 230 kb upstream of the SOX17 gene, was reported to be induced following SOX17 gene activation and restricted to early definitive endoderm (Landshammer et al. 2023).
CDH1 (E-Cadherin) is a cell adhesion molecule implicated as a marker of definitive endoderm in mouse (Iwashita et al. 2013), but in humans it is a marker of pluripotency and is downregulated in definitive endoderm (D’Amour et al. 2005, Teo et al. 2014, Li et al. 2020), while CDH2 has been reported to be upregulated (D’Amour et al. 2005; Li et al. 2020). In the study by Liang et al. 2020, CDH1 was used as a marker of human definitive endoderm, but it was expressed in less than one third of cells positive for the definitive endoderm marker CXCR4 upon the induction of definitive endoderm formation.
Patterning of definitive endoderm occurs through a complex cross talk between mesoderm and endoderm and involves gradients of FGFs, BMPs, WNTs, all-trans retinoic acid (atRA), and sonic hedgehog (SHH) (reviewed in Zorn and Wells 2010, McCracken and Wells 2012). The foregut part of the definitive endoderm is patterned along the anterior-posterior, ventral-dorsal, and medial-lateral axes (reviewed in Kraus and Grapin-Botton 2012) through a molecularly incompletely characterized process. Ventral foregut endoderm is surrounded by cardiac mesoderm, while dorsal foregut endoderm is in contact with the notochord and then with the dorsal aorta (Seymour and Serup 2019).
FGFs, especially FGF1 and FGF2, secreted by the cardiac mesoderm, are crucial for specifying the ventral foregut endoderm, particularly in liver and ventral pancreas development (Serls et al. 2005; Ameri et al. 2010). Studies in mice have demonstrated that FGF2 primarily patterns the ventral foregut endoderm into liver and lung in a concentration-dependent manner, whereas pancreatic fate is default (Serls et al. 2005), and FGF4 exhibits broad anterior-posterior and left-right patterning activities (Ameri et al. 2010). Moderate levels of Fgf4 were reported to be needed to maintain Pdx1 expression in mouse (Dessimoz et al. 2006).
BMP signaling plays a significant role in ventralizing the foregut endoderm (reviewed in Yan and Wang 2021). During mouse embryogenesis, Bmp2 secreted by anterior visceral endoderm signals to epiblast derivatives during gastrulation to orchestrate initial stages of ventral morphogenesis, including foregut development and positioning of head and heart (Madabhushi and Lacy 2011). BMP type I receptors Bmpr1a and Bmpr1b are expressed in developing mouse ventral endoderm (Domyan et al. 2011). BMP signaling cross-talks with WNT signaling in the ventral foregut (Domyan et al. 2011). WNT signaling is involved in formation of definitive endoderm and subsequent foregut patterning and development of liver and ventral pancreas (reviewed in Scheibner et al. 2019).
The ventral foregut endoderm is crucial for the development of structures such as the liver, ventral pancreas, thyroid, and parts of the respiratory system (trachea, lungs) (Angelo et al. 2012). A single detailed immunohistochemical report on developing human ventral foregut at Carnegie stages CS8 and CS9 exists to date (Jennings et al. 2013). Several studies have reported single cell transcriptomic and limited immunocytochemical analysis of human ventral foregut endoderm cells derived either directly from human embryos (Li et al. 2020) or from in vitro differentiated hESCs/hPSCs (Wong et al. 2023) using a 3D protocol and cytokines FGF2, BMP4, VEGF, and EGF, known to act in the ventral foregut region. Only FGF2 is shown as a positive regulator of ventral foregut endoderm differentiation, as its role has been reported in multiple studies (Serls et al. 2005: mouse; Ameri et al. 2010: human; Wong et al. 2023: human).
While FGF2 can bind specific isoforms of all FGF receptors (FGFR1-4), FGFR1, a marker of pluripotency important for definitive endoderm formation (D’Amour et al. 2005), was shown to be downregulated after human SOX17+ definitive endoderm is established (Wang et al. 2011). However, expression of all FGFRs is detectable at the mRNA level in human definitive endoderm (Li et al. 2020), and it is therefore not clear which one of these receptors is required for differentiation into ventral foregut endoderm.
Ventral foregut endoderm cells are characterized by expression of the following markers:
Table of markers of ventral foregut endoderm cells. Marker (protein/RNA)Literature ReferenceCellMarker database – RNA/Protein (Hu et al. 2022)PanglaoDB – RNA (Franzén et al. 2019)FOXA2 (protein, RNA)Jennings et al. 2013 (protein: ventral foregut endoderm at CS10);
Wong et al. 2023 (protein, RNA, hESC-derived ventral foregut endoderm);NANAHHEX (protein, RNA)Li et al. 2021 (RNA: laser-captured ventral endoderm at ~CS10);
Wong et al. 2023 (protein: hESC-derived ventral foregut endoderm);NANASHH (protein)Jennings et al. 2013 (protein: ventral foregut endoderm at CS10)NANA
FOXA2 (HNF3β) is a transcription factor important for the development of the liver, lungs, and pancreas, and is expressed at mRNA and protein levels in ventral foregut endoderm (Jennings et al. 2013; Wong et al. 2023).
HHEX (Hematopoietically expressed homeobox), a transcription factor important for the development of the liver and thyroid, is expressed at mRNA and protein levels in ventral foregut endoderm cells (Li et al. 2021; Wong et al. 2023).
SHH was reported to be differentially expressed at the protein level by immunohistochemical analysis in the ventral foregut endoderm compared to the dorsal foregut endoderm in human embryos at CS10 (Jennings et al. 2013), but SHH mRNA was not reported to be differentially expressed in human ventral foregut endoderm (Li et al. 2021 and Wong et al. 2023). Studies in mice show that Shh may be expressed in a small number of ventral foregut endoderm cells that are not destined to become pancreatic cells (Deutsch et al. 2001). As Jennings et al. 2013 is the only immunohistochemical study of developing human ventral foregut endoderm, SHH is annotated as a marker (Jennings et al. 2013). TBX3 has been reported as a marker of human ventral foregut endoderm at mRNA and proteins levels in a single study that used a hESC-derived model system (Wong et al. 2023) and is not included as a marker until more data becomes available.
SOX17, which continues to be expressed in dorsal foregut endoderm (Jennings et al. 2013), is downregulated in ventral foregut endoderm (Jennings et al. 2013; Wong et al. 2023). Other markers of definitive endoderm that are also downregulated in ventral foregut endoderm at the mRNA level include CER1, GATA6, and GSC (Wong et al. 2023).
For additional potential ventral foregut markers reported in a single study, please refer to Li et al. 2021 and Wong et al. 2023.
Reaction: definitive endoderm cell → ventral foregut endoderm cell
Activators (+): FGF2(143-288) [extracellular region]
PMID: 24324748, 21362573, 16752393, 17446562, 26953528, 27633923, 11222142, 31377680, 22742850, 35602939, 10667782, 23630303, 23717584, 15576401, 36690849, 34450037, 25596178, 36719724, 21760905, 16258519, 23382781, 22743233, 33484705, 30995470, 25068117, 36300619, 19575677, 26633894, 33106598, 30951143, 35036406, 25659159, 27325420, 22815796, 16909212, 30629940, 33336709, 28606935, 16326079, 19260470, 27852316, 31419525, 25127677, 18682240, 19890880, 9774514, 17510217, 30142440, 22075149, 33257854, 32826243, 22503774, 21303850, 22893457
Leads to: step 5

Reaction 5: Ventral foregut endoderm cell produces primary multipotent pancreatic progenitor cell
Ventral foregut endoderm cells produce primary multipotent pancreatic progenitor cells in the ventral pancreatic bud (Jennings et al. 2013). Large-scale scRNA-seq and ATAC-seq of human embryonic pancreas indicate that, in addition to the shared markers, ventral MPCs express TBX3 and SOX6, not expressed in dorsal MPCs, and show a higher expression of genes related to BMP signaling (Ma et al. 2023). Single cell mouse transcriptomics analysis implies that there is a distinction in pluripotency between early and late MPCs (Yu et al. 2019). Dorsal MPCs, as well as early and late MPCs, may be annotated when more data becomes available. Findings in mouse studies suggest that an intermediary progenitor cell type may exist, a hepato-pancreatic endoderm cell, that can assume both a hepatic and a pancreatic fate (Deutsch et al. 2001). Differentiation of the ventral foregut endoderm into primary multipotent pancreatic progenitors is poorly characterized in humans due to limited availability of embryonal tissue at this stage of development and the smaller size of the ventral pancreatic bud compared to the dorsal pancreatic bud. Recent scRNA-seq and ATAC-seq analyses of human embryonic pancreas implicate that the ventral foregut endoderm produces ventral MPCs through an intermediary pancreato-biliary progenitor state (Ma et al. 2023). Pancreato-biliary progenitor cells may be annotated if more supporting evidence becomes available. Comparison of RNA profile of 4 pooled ventral pancreatic buds obtained by laser capture microdissection from four human embryos (two at Carnegie Stage CS12, and two at CS13, corresponding to post-conception days 30 and 32, respectively, in the post-conception week PCW5 or gestational week GW7), with RNA profiles of dorsal pancreatic bud and human pluripotent stem cells (hPSC)-derived pancreatic endoderm implies that hPSC-derived cells differentiate along dorsal rather than ventral pancreatic program (Jennings et al. 2017).
Primary MPCs are crucial cells in the early development of the pancreas, capable of giving rise to all the major cell types within the organ, including endocrine, exocrine, and ductal cells (reviewed in Pan and Wright 2011, Domínguez-Bendala et al. 2019).
Primary MPCs are characterized by expression of the following markers:
Table of markers of primary multipotent pancreatic progenitor cells. Marker (protein/RNA)Literature ReferenceCellMarker database – RNA/Protein (Hu et al. 2022)PanglaoDB – RNA (Franzén et al. 2019)FOXA2 (protein, RNA)Johannesson et al. 2009 (protein, RNA: hESC-derived MPCs);
Xu et al. 2011 (protein, RNA: hESC-derived MPCs);
Jennings et al. 2013 (protein: pancreatic bud cells at Carnegie stage CS13);
Cebola et al. 2015 (RNA: in vivo MPCs from human embryonic pancreas at CS16-18, corresponding to post-conception days 38-41 in the post-conception week PCW6 or gestation week GW8);NoNoGATA4 (protein, RNA)Jennings et al. 2013 (protein: pancreatic bud cells at CS13);
Veres et al. 2019 (RNA: hESC-derived MPCs);
Jiang et al. 2021 (RNA: hPSC-derived MPCs);NoNoGATA6 (RNA)Cebola et al. 2015 (RNA: in vivo MPCs from human embryonic pancreas at CS16-18);
Veres et al. 2019 (RNA: hESC-derived MPCs);
Olaniru et al. 2023 (RNA: 8 GW human embryonal pancreas);NoNoHNF1B (RNA)Cebola et al. 2015 (RNA: in vivo MPCs from human embryonic pancreas at CS16-18);
Veres et al. 2019 (RNA: hESC-derived MPCs);
El-Khairi et al. 2021 (protein, RNA: hiPSC-derived MPCs);
Olaniru et al. 2023 (RNA: 8 GW human embryonal pancreas);NoNoNKX6-1 (protein, RNA)Jennings et al. 2013 (protein: pancreatic bud cells at CS13);
Gage et al. 2015 (protein, RNA: hESC-derived MPCs);
Cebola et al. 2015 (RNA: in vivo MPCs from human embryonic pancreas at CS16-18);
Veres et al. 2019 (RNA: hESC-derived MPCs);
Olaniru et al. 2023 (RNA: 8 GW human embryonal pancreas);NoNoONECUT1 (HNF6) (protein, RNA)Johanneson et al. 2009 (protein, RNA: hESC-derived MPCs);
Cebola et al. 2015 (RNA: in vivo MPCs from human embryonic pancreas at CS16-18);
Veres et al. 2019 (RNA: hESC-derived MPCs);
Jiang et al. 2021 (RNA: hPSC-derived MPCs);NoYesPDX1 (protein, RNA)Johannesson et al. 2009 (protein, RNA: hESC-derived MPCs);
Xu et al. 2011 (protein, RNA: hESC-derived MPCs);
Jennings et al. 2013 (protein: pancreatic bud cells at CS13);
Gage et al. 2015 (protein, RNA: hESC-derived MPCs);
Cebola et al. 2015 (RNA: in vivo MPCs from human embryonic pancreas at CS16-18);
Veres et al. 2019 (RNA: hESC-derived MPCs);
Jiang et al. 2021 (RNA: hPSC-derived MPCs);
Olaniru et al. 2023 (RNA: 8 GW human embryonal pancreas);NoYesPTF1A (RNA)Cebola et al. 2015 (RNA: in vivo MPCs from human embryonic pancreas at CS16-18);
Veres et al. 2019 (RNA: hESC-derived MPCs);NoYesSOX9 (protein, RNA)Johannesson et al. 2009 (protein, RNA: hESC-derived MPCs);
Xu et al. 2011 (protein, RNA: hESC-derived MPCs);
Jennings et al. 2013 (protein: pancreatic bud cells at CS13);
Cebola et al. 2015 (RNA: in vivo MPCs from human embryonic pancreas at CS16-18);
Veres et al. 2019 (RNA: hESC-derived MPCs);
Jiang et al. 2021 (RNA: hPSC-derived MPCs);
Olaniru et al. 2023 (RNA: 8 GW human embryonal pancreas);NoNo
FOXA2 (Forkhead Box A2), expressed from the definitive endoderm cell stage, continues to be expressed in the primary MPCs as the pancreas begins to form (Johannesson et al. 2009; Xu et al. 2011; Jennings et al. 2013; Cebola et al. 2015). Similarly, GATA4, also expressed at earlier developmental stages, continues to be expressed in primary MPCs (Jennings et al. 2013; Veres et al. 2019; Jiang et al. 2021).
GATA6 plays a crucial role in generation of MPCs and pancreatic agenesis results from GATA6 haploinsufficiency in humans (Allen et al. 2011), and homozygous Gata6 deletion in mice (Xuan et al. 2012). Similarly, PDX1 (Pancreatic and Duodenal Homeobox 1) is a transcription factor critical for pancreatic development and one of the earliest markers of MPCs, whose loss-of-function mutations lead to pancreatic insufficiency, including pancreatic agenesis (reviewed in Ebrahim et al. 2022). P2RY1 can be used as a surrogate surface marker for PDX1 (Qadir et al. 2018). ONECUT1 (HNF6), shown in mice to directly stimulate Pdx1 transcription (Jacquemin et al. 2003), is a crucial regulator of MPC development, with ONECUT1 loss-of-function mutation being an underlying cause of pancreatic hypoplasia and early-onset diabetes (Philippi et al. 2021). In Onecut1 knockout mice, the onset of Pdx1 expression in the foregut endoderm is delayed (Jacquemin et al. 2003). Onecut1 was implicated in the regulation of Foxa2 expression in mice (Rausa et al. 1998). PTF1A transcription factor is necessary for the control of expansion of MPCs and loss-of-function mutations in PTF1A lead to pancreatic and cerebellar agenesis (reviewed in Jin and Xiang 2019). Co-expression of PTF1A and PDX1 has been used in vivo and in vitro studies to mark the achievement of a pancreatic commitment state (Willet et al. 2014). SOX9 (SRY-Box Transcription Factor 9) is a transcription factor involved in maintaining progenitor cell identity (reviewed in Seymour 2014). SOX9 haploinsufficiency is the cause of campomelic dysplasia, a lethal autosomal dominant syndrome that mainly affects the skeleton, but can include pancreas dysmorphogenesis (reviewed in Seymour 2014).
HNF1B (Hepatocyte Nuclear Factor 1 Beta) is a transcription factor whose heterozygous loss-of-function mutations result in a multisystem disorder MODY5 which includes pancreatic hypoplasia and diabetes mellitus (reviewed in Bockenhauer and Jaureguiberry 2016). In hiPSCs, lack of HNF1B blocks specification of pancreatic fate from the foregut progenitor stage, but HNF1B haploinsufficiency allows differentiation of MPCs and insulin-secreting β-like cells (El-Khairi et al. 2021).
While NKX2-1 (also known as TTF1) is a marker of mouse MPCs, it is not expressed in human MPCs, which, instead, express a related transcription factor NKX6-1, not expressed in mouse MPCs (Jennings et al. 2013).
The effector of Hippo signaling TEAD1 and its coactivator YAP, were reported to directly regulate the enhancer network of many marker genes of MPCs (Cebola et al. 2015).
Growth factors that promote generation and expansion of MPCs are FGF7 (Ye et al. 2005; Mfopou et al. 2010; Dettmer et al. 2020) and FGF10 (Ye et al. 2005; Mfopou et al. 2010; Nostro et al. 2015; Bonfanti et al. 2015; Memon et al. 2018; Dettmer et al. 2020), secreted by the pancreatic embryonic mesenchyme, as well as EGF (Nostro et al. 2015; Bonfanti et al. 2015; Dettmer et al. 2020). FGF2 and FGF17 have an anti-pancreatic effect and suppress generation of MPCs (Dettmer et al. 2020).
Reaction: ventral foregut endoderm cell → primary multipotent pancreatic progenitor cell
Activators (+): FGF7 [extracellular region] | FGF10 [extracellular region] | EGF [extracellular region]
PMID: 36513063, 30951143, 29056335, 31068696, 25148367, 25843049, 11222142, 20206178, 23006325, 21337462, 12781686, 30470852, 25915126, 25371369, 30737258, 37660175, 32825270, 36589234, 15690149, 23630303, 21855631, 34450036, 30502039, 34450037, 9774514, 29361979, 26160100, 29490276, 25925840, 36300619, 19277121, 22158542, 34663987, 26633894
Leads on, in another pathway, to: Primary multipotent pancreatic progenitor cell produces trunk bipotent pancreatic progenitor cell; Primary multipotent pancreatic progenitor cell produces pancreatic tip progenitor cell

Genes (5): EGF, FGF10, FGF2, FGF4, FGF7

Pathway: Developmental Lineage of Multipotent Pancreatic Progenitor Cells
Reactome R-HSA-9937080

Parent pathway: Developmental Cell Lineages of the Exocrine Pancreas

Definitive endoderm forms during gastrulation and then undergoes patterning along anterior/posterior, dorsal/ventral, and median/lateral axes. Definitive endoderm cells produce, among other embryonal cell types, endoderm cells of dorsal and ventral foregut. The dorsal foregut endoderm cells, which transition through an intermediary duodeno-pancreatic endoderm cell state, and the ventral foregut endoderm cells, which possibly transition through a hepato-pancreatic or pancreato-biliary intermediary state, give rise to primary multipotent pancreatic progenitor cells (MPCs) that form dorsal and ventral pancreatic buds, respectively (Yu et al. 2019, reviewed in Jennings et al. 2015).
PMID: 30737258, 26395141